Protein: RAB11FIP1 (RAB11 family interacting protein 1)
Species: Homo sapiens
Database: PhosphoSitePlus regulatory sites
Protein type: Vesicle
UniProt: Q6WKZ4-3

Modified sites with a known effect (1):
- S234 phosphorylation: QKTPLSQsMSVLPTS | function: intracellular localization | process: cytoskeletal reorganization | PMID 28396819
